L-cysteine biosynthesis in Buchnera aphidicola subsp. Acyrthosiphon pisum (strain APS) (Acyrthosiphon pisum symbiotic bacterium)

Class: Amino-acid biosynthesis

Sub-pathway: L-cysteine from L-serine
Step 1 of 2: Serine acetyltransferase, gene cysE (BU054), UniProt P57162, EC 2.3.1.30
  L-serine + acetyl-CoA = O-acetyl-L-serine + CoA [RHEA:24560]
  Location: Cytoplasm
Step 2 of 2: Cysteine synthase, gene cysK (BU066), UniProt P57171, EC 2.5.1.47
  O-acetyl-L-serine + hydrogen sulfide = L-cysteine + acetate [RHEA:14829]
  Cofactors: pyridoxal 5'-phosphate
